Kinetic measurements of one enzymatic reaction
Cavia porcellus: L-xylulose reductase (EC 1.1.1.10), DCXR (Q920N9). Source: Molecular characterization of mammalian dicarbonyl/L-xylulose reductase and its localization in kidney (PMID 11882650).
  - forward direction; tissue kidney; recombinant; pH 7, 25 °C; kcat 7.8 s^-1, kcat/Km(D-Ribulose) 1000 M^-1 s^-1, Km(D-Ribulose) 0.0078 M
Haemophilus influenzae: ribitol-5-phosphate 2-dehydrogenase (NADP+) (EC 1.1.1.405), bcs1 (Q48230). Source: Reduction precedes cytidylyl transfer without substrate channeling in distinct active sites of the bifunctional CDP-ribitol synthase from Haemophilus influenzae (PMID 11305920).
  - forward direction; activated by CTP; rate law Michaelis-Menten; recombinant; pH 7.2, 25 °C; Km(D-Ribulose) 0.0011 ± 0.00018 M, kcat/Km(D-Ribulose) 3300 M^-1 s^-1, concentration(CTP) 8.5e-05 M, kcat 3.6 ± 0.3 s^-1
Homo sapiens: L-xylulose reductase (EC 1.1.1.10), DCXR (Q7Z4W1). Source: Molecular characterization of mammalian dicarbonyl/L-xylulose reductase and its localization in kidney (PMID 11882650).
  - forward direction; tissue kidney; recombinant; pH 7, 25 °C; kcat 0.52 s^-1, Km(D-Ribulose) 0.005 M, kcat/Km(D-Ribulose) 100 M^-1 s^-1
Mesocricetus auratus: L-xylulose reductase (EC 1.1.1.10), DCXR (Q91XV4). Source: Molecular characterization of mammalian dicarbonyl/L-xylulose reductase and its localization in kidney (PMID 11882650).
  - forward direction; tissue kidney; recombinant; pH 7, 25 °C; kcat 31 s^-1, kcat/Km(D-Ribulose) 4900 M^-1 s^-1, Km(D-Ribulose) 0.0063 M
Mus musculus: L-xylulose reductase (EC 1.1.1.10), Dcxr (Q91X52). Source: Molecular characterization of mammalian dicarbonyl/L-xylulose reductase and its localization in kidney (PMID 11882650).
  - forward direction; tissue kidney; recombinant; pH 7, 25 °C; kcat 26 s^-1, Km(D-Ribulose) 0.0057 M, kcat/Km(D-Ribulose) 4600 M^-1 s^-1
Rattus norvegicus: L-xylulose reductase (EC 1.1.1.10), Dcxr (Q920P0). Source: Molecular characterization of mammalian dicarbonyl/L-xylulose reductase and its localization in kidney (PMID 11882650).
  - forward direction; tissue kidney; recombinant; pH 7, 25 °C; Km(D-Ribulose) 0.0063 M, kcat/Km(D-Ribulose) 3000 M^-1 s^-1, kcat 19 s^-1
Trichoderma reesei: With NAD(+) or NADP(+) as acceptor (EC 1.1.1), lxr4 (G0RNA2). Source: L-xylo-3-hexulose reductase is the missing link in the oxidoreductive pathway for D-galactose catabolism in filamentous fungi (PMID 22654107).
  - forward direction; rate law Michaelis-Menten; recombinant; pH 7.5, 22 °C; Km(D-Ribulose) 0.047 ± 0.003 M, concentration(D-Ribulose) 0 to 0.15 M, Vmax 0.0002333 ± 3.333e-05 katal g^-1, concentration(NADPH) 0.0005 M
Trichoderma reesei: L-xylulose reductase (EC 1.1.1.10), lxr3 (G0RH19). Source: A novel L-xylulose reductase essential for L-arabinose catabolism in Trichoderma reesei (PMID 23506391).
  - forward direction; recombinant; pH 7; Vmax 0.000266 katal g^-1, Km(D-Ribulose) 0.105 M, kcat 8.24 s^-1, concentration(D-Ribulose) 0.005 to 0.285 M, concentration(NADPH) 0.0005 M

Reaction: H+ + NADPH + D-Ribulose <-> NADP+ + Ribitol (SABIO-RK)
MetaNetX Reaction: MNXR133635